# 5-(methylthio)-2,3-dioxopentyl-phosphate phosphohydrolase (isomerizing)
KEGG reaction R07395

## Equation
2,3-Diketo-5-methylthiopentyl-1-phosphate + H2O <=> 1,2-Dihydroxy-5-(methylthio)pent-1-en-3-one + Orthophosphate

## Compounds
* H2O (C00001, H2O)
* Orthophosphate (C00009, H3PO4)
* 1,2-Dihydroxy-5-(methylthio)pent-1-en-3-one (C15606, C6H10O3S)
* 2,3-Diketo-5-methylthiopentyl-1-phosphate (C15650, C6H11O6PS)

## Substrate-product pairs
* 1,2-Dihydroxy-5-(methylthio)pent-1-en-3-one / 2,3-Diketo-5-methylthiopentyl-1-phosphate (RC02779)

## Pathways
* Cysteine and methionine metabolism (map00270)
* Metabolic pathways (map01100)

## Modules
* Methionine salvage pathway (M00034)

## Enzymes
* acireductone synthase (EC 3.1.3.77)

## Orthologs
* enolase-phosphatase E1 (mtnC, ENOPH1, K09880): human ENOPH1; budding yeast UTR4
* methylthioribulose 1-phosphate dehydratase / enolase-phosphatase E1 (DEP1, K16054): Arabidopsis AT5G53850

## Comment
* two-step reaction (see R07393+R07394)

## Cross-references
* RHEA: 21703
